MNXR160435: Transport of O-Propanoylcarnitine

Reaction: O-propanoyl-(R)-carnitine (MNXM1105887) [side 1] + Na(+) (MNXM27) [side 1] = O-propanoyl-(R)-carnitine (MNXM1105887) [side 2] + Na(+) (MNXM27) [side 2]
Mass and charge balanced. Transport between compartments.
Compounds:
- O-propanoyl-(R)-carnitine (MNXM1105887; chebi:53210), C10H19NO4, charge 0, SMILES CCC(=O)O[C@H](CC(=O)[O-])C[N+](C)(C)C
- Na(+) (MNXM27; chebi:29101), Na, charge 1, SMILES [Na+]

The same reaction in each source database:
- BiGG PCRNte (Transport of O-Propanoylcarnitine): Sodium [extracellular] + Propionyl-carnitine [extracellular] = Sodium [cytosol] + Propionyl-carnitine [cytosol]
- Rhea 72103: O-propanoyl-(R)-carnitine(out) + Na(+)(out) = O-propanoyl-(R)-carnitine(in) + Na(+)(in)
- VMH PCRNte: Sodium [cytosol] + propionyl-carnitine [cytosol] => Sodium [extracellular] + propionyl-carnitine [extracellular]
